Pentose phosphate pathway in Polynucleobacter necessarius subsp. necessarius (strain STIR1)

Class: Carbohydrate degradation

Sub-pathway: D-ribose 5-phosphate from D-ribulose 5-phosphate (non-oxidative stage)
Step 1 of 1: Ribose-5-phosphate isomerase A, gene rpiA (Pnec_0686), UniProt B1XU95, EC 5.3.1.6
  aldehydo-D-ribose 5-phosphate = D-ribulose 5-phosphate [RHEA:14657]
  Evidence for the pathway: by sequence model
